# Kassinin
KEGG compound C15873

Properties
- Sequence: Asp Val Pro Lys Ser Asp Gln Phe Val Gly Leu Met
- Type: Peptide

Cross-references
- PubChem: 47205193
- ChEBI: 80145
- NIKKAJI: J2.794.993B
